Target: TYRO3
Organism: Homo sapiens
Identifier: Q06418
Protein name: Tyrosine-protein kinase receptor TYRO3

Regulation collected from pathway and interaction resources:
1. GAS6 (Growth arrest-specific protein 6) activates TYRO3 [BioGRID, CellChatDB, CellPhoneDB, CellTalkDB, EMBRACE, Fantom5, Guide2Pharma, HINT, HPMR, HPRD, ICELLNET, InnateDB, KEGG, Ramilowski2015, SIGNOR, STRING, Wang, connectomeDB2020, iTALK, scConnect; PMID 7867073, 8621659, 8939948, 27801848, 25568918]
2. PROS1 (Vitamin K-dependent protein S) activates TYRO3 [CellChatDB, CellTalkDB, EMBRACE, Fantom5, Guide2Pharma, HPMR, HPRD, ICELLNET, KEGG, Ramilowski2015, Wang, connectomeDB2020, iTALK, scConnect; PMID 30501104, 7867073, 8641360, 25568918, 864]
3. FYN (Tyrosine-protein kinase Fyn) acts on TYRO3 [HPRD, PhosphoPoint, SPIKE; PMID 7537495, 16713569]
4. GRK6 (G protein-coupled receptor kinase 6) activates TYRO3 [SignaLink3; PMID 23331499, 8939948]
5. CBLB (E3 ubiquitin-protein ligase CBL-B) activates TYRO3 [SIGNOR; PMID 31531847]
6. CD300LF (CMRF35-like molecule 1) acts on TYRO3 [Cellinker, Wojtowicz2020; PMID 32822567]
7. SRC (Proto-oncogene tyrosine-protein kinase Src) acts on TYRO3 [HPRD, PhosphoPoint; PMID 7537495]
8. TULP1 (Tubby-related protein 1) acts on TYRO3 [CellChatDB, CellPhoneDB; PMID 20978472]
9. TULP2 (Tubby-related protein 2) acts on TYRO3 [CellChatDB; PMID 30501104]
10. VEGFA (Vascular endothelial growth factor A, long form) acts on TYRO3 [CellTalkDB, Fantom5, STRING, iTALK; PMID 32196115]
11. Signalling regulators without a cited paper, each acts on TYRO3: VEGFB [EMBRACE, Fantom5, STRING, iTALK]
12. Small molecules without a cited paper, each acts on TYRO3: 3081361 [CancerDrugsDB]
13. Binding partners, no direction known: GRB2 [HuRI, IntAct; PMID 32296183]; IKBKG [InnateDB, Lit-BM-17; PMID 20098747]; TYRO3 [HINT, InnateDB; PMID 14623883, 7537495, 9210477]

Intercellular roles and location: adhesion, cell adhesion, cell surface, extracellular, intracellular, plasma membrane, plasma membrane transmembrane, receptor, transmembrane, transmembrane predicted
SignaLink pathways: Receptor tyrosine kinase